A drug

[Properties]
- Formula: C20H26ClN5OS
- Exact mass: 419.1547
- Mol weight: 419.97

[Efficacy]
- Corticotropin releasing hormone receptor 1 antagonist

[Targets]
- CRHR1

[Pathways of the targets]
- Neuroactive ligand-receptor interaction (hsa04080)

The drug described above: Tildacerfont (USAN/INN)
KEGG drug D12761

[Classification]
- Target-based classification of drugs > G Protein-coupled receptors > Secretin receptor family > Corticotropin-releasing hormone > CRHR1

[Comment]
- Treatment of congenital adrenal hyperplasia

[Cross-references]
- CAS: 1014983-00-6
- PubChem: 497621174
